# ansA to ansB operon

Organism: Bacillus subtilis 168
Source: SubtiWiki

Genes in order:
1. ansA (BSU_23580): L-asparaginase
2. ansB (BSU_23570): L-aspartase

Repressed by: ansR
Transcription repression: ansR
Sigma factor: sigA
